# Ferricytochrome b1
KEGG compound C00995

Reactions:
Formate + 2 Ferricytochrome b1 <=> CO2 + 2 Ferrocytochrome b1 + 2 H+ (R03146, EC 1.2.2.1)

Comment:
Heme type: Heme B

Cross-references:
PubChem: 4241
ChEBI: 16748
